Methylglyoxal degradation in Pseudomonas paraeruginosa (strain DSM 24068 / PA7) (Pseudomonas aeruginosa (strain PA7))

Class: Secondary metabolite metabolism

Sub-pathway: (R)-lactate from methylglyoxal
Step 2 of 2: Hydroxyacylglutathione hydrolase, gene gloB (PSPA7_3483), UniProt A6V707, EC 3.1.2.6
  an S-(2-hydroxyacyl)glutathione + H2O = a 2-hydroxy carboxylate + glutathione + H(+) [RHEA:21864]
  Cofactors: Zn(2+)
  Function: Thiolesterase that catalyzes the hydrolysis of S-D-lactoyl-glutathione to form glutathione and D-lactic acid.
  Evidence for the pathway: by sequence model
